epoxysqualene biosynthesis

Source: MetaCyc pathway diagram

Identifier: PWY-5670

Processes:
1. H+ + 2 (2E,6E)-farnesyl diphosphate + NAD(P)H => squalene + NAD(P)+ + 2 diphosphate
   catalysed by: squalene synthetase; SQS [endoplasmic reticulum]; lycopaoctaene synthase; squalene synthase; SQS1 [endoplasmic reticulum]
2. a reduced [NADPH-hemoprotein reductase] + O2 + squalene => H2O + (3S)-2,3-epoxy-2,3-dihydrosqualene + an oxidized [NADPH-hemoprotein reductase]
   catalysed by: squalene epoxidase; squalene monooxygenase (needs or is activated by FAD, NADPH) (inhibited by terbinafine); squalene monooxygenase [endoplasmic reticulum] (needs or is activated by FAD [endoplasmic reticulum]) (inhibited by selenite [endoplasmic reticulum], tellurite [endoplasmic reticulum]); squalene monooxygenase
